A lipid-related gene of Macaca mulatta (LIPID MAPS Proteome Database).

The entry described above is Pign, phosphatidylinositol glycan anchor biosynthesis, class N (Macaca mulatta).